Relations of Homo sapiens SGMS1 in KEGG, through Pathway Commons
Pathway Commons derived these pairs by rule from the database's reactions. Any PMIDs belong to those reactions, and may not test the pair.

SGMS1 catalyses a step that follows the step catalysed by ADPRM; ENTPD3; LPCAT3 [PMID 17449912]; LPL.
SGMS1 catalyses a step that precedes the step catalysed by LCAT; LRAT.